MNXR186939: reaction in the MetaNetX namespace

Reaction: a 2,3-dihydroxybenzoylmethyloxazolinyl-[L-threonyl-carrier protein] (MNXM743866) + H2O (WATER) = a 2,3-dihydroxybenzoyl-L-threonyl-[L-threonyl-carrier protein] (MNXM743868)
Mass and charge balanced.
Compounds:
- a 2,3-dihydroxybenzoylmethyloxazolinyl-[L-threonyl-carrier protein] (MNXM743866; metacycM:DHB-methyloxazolinyl-BasB), C25H34N4O12PS*2, charge -1, SMILES [*]N[C@@H](COP(=O)([O-])OCC(C)(C)[C@@H](O)C(=O)NCCC(=O)NCCSC(=O)[C@H]1N=C(C2=CC=CC(O)=C2O)O[C@@H]1C)C([*])=O
- H2O (WATER; mnx:WATER), H2O, charge 0, SMILES [H]O[H]
- a 2,3-dihydroxybenzoyl-L-threonyl-[L-threonyl-carrier protein] (MNXM743868; metacycM:DHB-threonyl-Threonyl-Carrier-Proteins), C25H36N4O13PS*2, charge -1, SMILES [*]N[C@@H](COP(=O)([O-])OCC(C)(C)[C@@H](O)C(=O)NCCC(=O)NCCSC(=O)[C@@H](NC(=O)C1=CC=CC(O)=C1O)[C@@H](C)O)C([*])=O
EC numbers: 3.3.2

The same reaction in each source database:
- MetaCyc RXN-19488: a 2,3-dihydroxybenzoylmethyloxazolinyl-[L-threonyl-carrier protein] + H2O <= a 2,3-dihydroxybenzoyl-L-threonyl-[L-threonyl-carrier protein]
- ModelSEED rxn46559: H2O + DHB-methyloxazolinyl-BasB = DHB-threonyl-Threonyl-Carrier-Proteins
